Pathway figure: Sketch of the hypothetical pathway of HLB-tolerant and HLB-susceptible citrus species in response to CLas
Paper: Molecular signatures between citrus and Candidatus Liberibacter asiaticus. Bin Hu, et al. PLoS Pathog. 2021 Dec;17(12):e1010071. PMC8659345, F2

Caption: In HLB-tolerant citrus species, first, CLas invasion causes cell signaling, which enhances the secondary metabolic genes [] to biosynthesize antimicrobial compounds such as volatiles, fatty acids, amino acids, and some antibacterial compounds such as flavonol, flavone, and flavanone []; second, CLas may secrete PAMPs and pathogen virulence factors into the phloem to interfere with various targets [] such as genes, proteins, and metabolites. In HLB-tolerant citrus, the MAPK [] activates the downstream defense-related genes such as WRKY genes to trigger the PR reaction and strongly induce SA-mediated defense response [], and the expression of DIR1 genes, NPR4, SA-related genes will be induced to contribute to the high HLB tolerance []. In HLB-susceptible citrus species, first, CLas infection affects the photosynthesis and primary metabolism, decreases starch degradation enzymes, increases the expression of starch biosynthetic genes (such as GBSS1 and glgC), and induces PP2 gene, which triggers starch and callose accumulation and causes phloem plugging []. Disruption of primary metabolism causes delayed or reduced biosynthesis of secondary metabolites (antibacterial compounds such as flavonols), and susceptible citrus shows severe symptoms; second, the CLas secretes virulence factor proteins such as a functional enzyme SahA into citrus plant, destroying the host’s SA and its derivatives to suppress the host defense []. In addition, SDEs move into cells via the Sec-dependent secretion system; SDEs such as SDE1 interact with receptor protein PLCP and suppress its activity, which weakens the citrus plant defense response []. Moreover, the SDE15 interacts with citrus protein CsACD2 and suppresses the plant immunity and promotes CLas multiplication []. In this way, the CLas protein disrupts the normal metabolism and defense system of host cells by modifying the host cellular machinery to manipulate pathogenicity and to make the host environment favorable for CLas survival and progression. ACP, Asian citrus psyllid; HLB, Huanglongbing; MAPK, mitogen-activated protein kinase; PAMP, pathogen-associated molecular pattern; PLCP, papain-like cysteine protease; PR, pathogen-related; SA, salicylic acid; SahA, salicylate hydroxylase; SDE, Sec-delivered effector.
